Automatic matches of the figure's words to Homo sapiens gene names (unchecked): IRS1, SOCS4, GPC1, MKNK2, CLOCK, FGF9, TGFBR2, TGFA, NRG3, COL27A1, FGF2, MAP2K4, PPM1B, E2F2, ARHGEF12, APPL1, PIK3CD, IGF1R, MDM2, PLD1, MAP2K1, LPAR3, GAB1, CBL, GSK3B, PDGFD, SHC3, RASAL2, TRAF6, DKK2, CHD8, KCNJ6, RPS6KA6, CCND2, PRKAG2, SCN7A, CTNND1, FGFR1, TP53, SKP2, GNAI3, LAMC1, TPM3, BTRC, NKD1, ATP1B4, SMAD2, ADCY3, FZD7, CAV1, GRB2, BST1, SENP2, CREB3L2, SRC, HTR2A, MYLK4, TACR1, GNAO1, HTR6, CHP1, ITPKB, ADCY2, CHRM1, EGFR, PPP1CA, TPM2, LRP6, HRH1, GUCY1A2, NOS3, DVL3, GNAL, PPID, PDPK1, MYLK3, PHKG2, ATP2A2, EEF2K, PTAFR

Caption: Signaling pathway regulation network of the three validated differentially expressed tRFs. Cytoscape was used to construct the signaling pathway regulation network for the predicted target genes of the three shortlisted tRFs (tRF-36-F900BY4D84KRIME, tRF-23-87R8WP9IY and tRF-40-86J8WPMN1E8Y7Z2R). Red, tRFs; green, signaling pathways; and white, target genes. tRFs, tRNA-derived fragments.
Paper: Expression profile of tRNA-derived fragments and their potential roles in human varicose veins. Chong Yu, et al. Mol Med Rep. 2019 Oct;20(4):3191-3201. PMC6755252, Figure 5
Pathway figure: Signaling pathway regulation network of the three validated differentially expressed tRFs
